# Glucobrassicin
KEGG compound C05837
Also called: Indolylmethyl glucosinolate

[Properties]
* Formula: C16H20N2O9S2
* Exact mass: 448.0610
* Mol weight: 448.47

[Reactions]
* Glucobrassicin + H2O <=> 3-Indoleacetonitrile + D-Glucose + Sulfate + Sulfur (R04094, EC 3.2.1.147)
* Indolylmethyl-desulfoglucosinolate + 3'-Phosphoadenylyl sulfate <=> Glucobrassicin + Adenosine 3',5'-bisphosphate (R08167, EC 2.8.2.24)

[Pathways]
* Glucosinolate biosynthesis (map00966)
* Metabolic pathways (map01100)
* Biosynthesis of secondary metabolites (map01110)
* 2-Oxocarboxylic acid metabolism (map01210)

[Modules]
* Glucosinolate biosynthesis, tryptophan => glucobrassicin (M00370)

[Classification]
* Phytochemical compounds > Amino acid related compounds > Glucosinolates > Glucosinolates derived from tryptophan
* Glycosides > S-glycosides
* Secondary metabolites in pathway maps [br08011.html] > Biosynthetic pathways and modules of secondary metabolites

[Cross-references]
* CAS: 4356-52-9
* PubChem: 8130
* ChEBI: 29028 64962
* KNApSAcK: C00000125
* J-GLOBAL: J37.088F
